# PLANT_EGG_CELL

Organism: Arabidopsis thaliana
Source: PlantGSEA

PO:0020094 plant egg cell

Genes (177):
AT2G35730, HPL1, AT3G62320, RKD2, AT5G66980, AT2G03430, AT1G70400, AT5G27750, ALF4, AT2G05400, RPT5B, WOX8, AT3G54310, AT1G75370, STS, PFK6, BGLU45, AT3G51940, AT1G50400, AT4G36150, QWRF9, RTL2, AT4G10970, DRP4C, NUB1,
ARC3, GH9B18, AT4G36860, ENODL7, CPSF30, AT1G77310, MYB25, AT1G31790, PUM12, AT4G04340, NAC082, COBL6, AT4G17990, AT1G75730, AT5G42470, AT5G58410, AT2G36550, EC1.1, AT1G14460, AT1G31450, TET9, SAB, MAK10, AT3G62050, TOR,
TRM34, AT3G12440, AT5G17410, EC1.5, AT3G14250, AT2G25370, AT1G10330, AT5G57400, AT3G61340, RALFL18, AT3G52270, AT3G61920, ARO4, AT3G62370, AT1G53930, AT5G35930, CIP111, AT4G18375, AMP1, AT2G24360, AT3G61960, RKD4, AT3G09720, HMA2, EMB2421,
AT5G53010, ARO3, AT5G62770, AT1G65810, AtCaN2, RBK1, AT5G07380, AT3G52390, AT1G53200, AT5G48350, AT5G21030, FCLY, AT1G71470, AT5G63390, AT1G31380, AT4G00990, AT2G40780, AT5G15910, AT5G55560, AT2G02630, AT5G55900, AT3G60070, ABCC13, CHR34, AT1G56040,
AT3G22090, OTS2, AT5G09240, IP5PI, TERT, TPR9, SWA1, ARF17, AT4G35380, AT4G00420, AT1G67820, AT2G20595, AT4G39320, AT3G05430, MNS1, AT3G30730, UPL5, HOS1, AT1G26190, CPK33, WOX2, PDCB5, APO3, AT4G28570, AT4G09940,
BBX8, SRF5, AT2G35330, NAR1, AT1G02260, EC1.2, AT5G54930, AT2G39300, LIS, AT4G38050, AT5G48650, AT3G15140, ARO2, CYCD5;1, AT3G26930, AT1G13910, AT3G50810, AT2G18190, MYB64, AT3G06640, NUC-L2, AT3G01170, ATYKT62, AT2G17960, AT3G02930,
TWD1, ARO1, RDM4, AGP3, AT4G31630, AT5G01030, DEL2, AT3G28680, AT1G33830, AT1G14220, HDG1, EMF2, AT2G42720, MYB119, AT3G15490, AT1G05320, AT4G13960, CES, TFIIIA, EC1.3, ABCG9, AT5G40520, AT1G80570, AT3G58330, AT1G06270,
AT5G04030, ABCG24

Authors: TAIR workers
Collection: PO
